RHEA:18177: trans-2-enoyl-CoA reductase (NAD(+))

Enzyme classification: EC 1.3.1.44, trans-2-enoyl-CoA reductase (NAD(+))
Equation: a 2,3-saturated acyl-CoA + NAD(+) = a (2E)-enoyl-CoA + NADH + H(+)
Left side:
- a 2,3-saturated acyl-CoA [3-substituted propionyl-CoA(4−)]: CHEBI:65111; formula C24H35N7O17P3SR, charge -4; SMILES [1*]CCC(=O)SCCNC(=O)CCNC(=O)[C@H](O)C(C)(C)COP(=O)([O-])OP(=O)([O-])OC[C@H]1O[C@@H](n2cnc3c(N)ncnc32)[C@H](O)[C@@H]1OP(=O)([O-])[O-]
- NAD(+) [NAD(1−)]: CHEBI:57540; formula C21H26N7O14P2, charge -1; SMILES NC(=O)c1ccc[n+]([C@@H]2O[C@H](COP(=O)([O-])OP(=O)([O-])OC[C@H]3O[C@@H](n4cnc5c(N)ncnc54)[C@H](O)[C@@H]3O)[C@@H](O)[C@H]2O)c1
Right side:
- a (2E)-enoyl-CoA [2,3-trans-enoyl CoA(4−)]: CHEBI:58856; formula C24H33N7O17P3SR, charge -4; SMILES [1*]/C=C/C(=O)SCCNC(=O)CCNC(=O)[C@H](O)C(C)(C)COP(=O)([O-])OP(=O)([O-])OC[C@H]1O[C@@H](n2cnc3c(N)ncnc32)[C@H](O)[C@@H]1OP(=O)([O-])[O-]
- NADH [NADH(2−)]: CHEBI:57945; formula C21H27N7O14P2, charge -2; SMILES NC(=O)C1=CN([C@@H]2O[C@H](COP(=O)([O-])OP(=O)([O-])OC[C@H]3O[C@@H](n4cnc5c(N)ncnc54)[C@H](O)[C@@H]3O)[C@@H](O)[C@H]2O)C=CC1
- H(+) [hydron]: CHEBI:15378; formula H, charge 1; SMILES [H+]
Reaction SMILES (left to right): [1*]CCC(=O)SCCNC(=O)CCNC(=O)[C@H](O)C(C)(C)COP(=O)([O-])OP(=O)([O-])OC[C@H]1O[C@@H](N2C=NC3=C2N=CN=C3N)[C@H](O)[C@@H]1OP(=O)([O-])[O-].NC(=O)C1=CC=C[N+]([C@@H]2O[C@H](COP(=O)([O-])OP(=O)([O-])OC[C@H]3O[C@@H](N4C=NC5=C4N=CN=C5N)[C@H](O)[C@@H]3O)[C@@H](O)[C@H]2O)=C1>>[1*]/C=C/C(=O)SCCNC(=O)CCNC(=O)[C@H](O)C(C)(C)COP(=O)([O-])OP(=O)([O-])OC[C@H]1O[C@@H](N2C=NC3=C2N=CN=C3N)[C@H](O)[C@@H]1OP(=O)([O-])[O-].NC(=O)C1=CN([C@@H]2O[C@H](COP(=O)([O-])OP(=O)([O-])OC[C@H]3O[C@@H](N4C=NC5=C4N=CN=C5N)[C@H](O)[C@@H]3O)[C@@H](O)[C@H]2O)C=CC1.[H+]
Status: approved, chemically balanced.
Gene Ontology function: GO:0050343 trans-2-enoyl-CoA reductase (NADH) activity
Cross-references: MetaCyc TRANS-2-ENOYL-COA-REDUCTASE-NAD%2b-RXN; KEGG R00384
General form of 4 reaction(s):
- (2E)-hexadecenoyl-CoA + NADH + H(+) = hexadecanoyl-CoA + NAD(+) (RHEA:46072)
- (2E)-eicosenoyl-CoA + NADH + H(+) = eicosanoyl-CoA + NAD(+) (RHEA:46076)
- (2E)-tetracosenoyl-CoA + NADH + H(+) = tetracosanoyl-CoA + NAD(+) (RHEA:46080)
- (2E)-octenoyl-CoA + NADH + H(+) = octanoyl-CoA + NAD(+) (RHEA:63232)

Enzymes curated in Swiss-Prot (18 proteins, 18 organisms):
- Burkholderia mallei (strain ATCC 23344): fabV, Enoyl-[acyl-carrier-protein] reductase [NADH] (Q62L02; experimental; PMID:20055482)
- Clostridium acetobutylicum (strain ATCC 824 / DSM 792 / JCM 1419 / IAM 19013 / LMG 5710 / NBRC 13948 / NRRL B-527 / VKM B-1787 / 2291 / W): fabV, Trans-2-enoyl-CoA reductase [NADH] (Q97LU2; experimental; PMID:23050861)
- Euglena gracilis: TER, Trans-2-enoyl-CoA reductase (Q5EU90; physiological direction right-to-left; experimental; PMID:15569691)
- Mycobacterium tuberculosis (strain ATCC 25618 / H37Rv): inhA, Enoyl-[acyl-carrier-protein] reductase [NADH] (P9WGR1; physiological direction right-to-left; experimental; PMID:10521269, PMID:20864541, PMID:21143326, PMID:22987724, PMID:7599116)
- Mycolicibacterium smegmatis (strain ATCC 700084 / mc(2)155) (Mycobacterium smegmatis): inhA, Enoyl-[acyl-carrier-protein] reductase [NADH] (P42829; physiological direction right-to-left; experimental; PMID:10869086)
- Pseudomonas aeruginosa (strain ATCC 15692 / DSM 22644 / CIP 104116 / JCM 14847 / LMG 12228 / 1C / PRS 101 / PAO1): fabV, Enoyl-[acyl-carrier-protein] reductase [NADH] (Q9HZP8; experimental; PMID:19933806)
- Treponema denticola (strain ATCC 35405 / DSM 14222 / CIP 103919 / JCM 8153 / KCTC 15104): fabV, Trans-2-enoyl-CoA reductase [NADH] (Q73Q47; experimental; PMID:17382934, PMID:22906002, PMID:23050861)
- Vibrio cholerae serotype O1 (strain ATCC 39315 / El Tor Inaba N16961): fabV, Enoyl-[acyl-carrier-protein] reductase [NADH] 1 (Q9KRA3; experimental; PMID:18032386)
- Xanthomonas oryzae pv. oryzae (strain MAFF 311018): fabV, Enoyl-[acyl-carrier-protein] reductase [NADH] (Q2P9J6; experimental; PMID:22039545)
- Brachyspira hyodysenteriae (strain ATCC 49526 / WA1): fabV, Trans-2-enoyl-CoA reductase [NADH] (C0QVH0; by sequence model)
- Clostridium beijerinckii (strain ATCC 51743 / NCIMB 8052) (Clostridium acetobutylicum): fabV, Trans-2-enoyl-CoA reductase [NADH] (A6LV73; by sequence model)
- Clostridium perfringens (strain 13 / Type A): fabV, Trans-2-enoyl-CoA reductase [NADH] (Q8XIP1; by sequence model)
- Clostridium perfringens (strain ATCC 13124 / DSM 756 / JCM 1290 / NCIMB 6125 / NCTC 8237 / Type A): fabV, Trans-2-enoyl-CoA reductase [NADH] (Q0TNN6; by sequence model)
- Clostridium perfringens (strain SM101 / Type A): fabV, Trans-2-enoyl-CoA reductase [NADH] (Q0SRA3; by sequence model)
- Mycobacterium avium: inhA, Enoyl-[acyl-carrier-protein] reductase [NADH] (O07400; physiological direction right-to-left; by similarity)
- Mycobacterium bovis (strain ATCC BAA-935 / AF2122/97): inhA, Enoyl-[acyl-carrier-protein] reductase [NADH] (P0A5Y7; physiological direction right-to-left; by similarity)
- Mycobacterium tuberculosis (strain CDC 1551 / Oshkosh): inhA, Enoyl-[acyl-carrier-protein] reductase [NADH] (P9WGR0; physiological direction right-to-left; by similarity)
- Ruminiclostridium cellulolyticum (strain ATCC 35319 / DSM 5812 / JCM 6584 / H10) (Clostridium cellulolyticum): fabV, Trans-2-enoyl-CoA reductase [NADH] (B8I4V6; by sequence model)

Literature: PMID:15569691, PMID:22039545, PMID:17382934, PMID:22906002, PMID:19933806, PMID:23050861, PMID:18032386, PMID:20055482
